# CblR regulon

Organism: Halobacterium salinarum R1
Source: RegPrecise 3
Regulator type: Transcription factor
Size: 32 genes in 7 operons
Method: comparative genomics reconstruction; positions are relative to the first gene's start codon

Regulated operons:
- cobN-cbiC-cbiJ. Site: AAATCAACCATAGTTGTAAT at -45 (score 5.5). Genes: cobN (OE3230F): CobN component of cobalt chelatase involved in B12 biosynthesis; cbiC (OE3237F): Cobalt-precorrin-8x methylmutase (EC 5.4.1.2); cbiJ (OE3238F): Cobalt-precorrin-6y C5-methyltransferase (EC 2.1.1.-).
- cbiD-II. Site: TATGCAACCACAGTTGGGTT at -44 (score 4.8). Genes: cbiD-II (OE3239R): B12 biosynthesis-related protein, possible CbiD equivalent.
- nrdA1-nrdB1. Sites: TGATCAACTTAGATTGTACT at -153 (score 4.9); TCTACAAGTTTAGTTGGTAA at -133 (score 4.6). Genes: nrdA1 (OE4346R): Ribonucleotide reductase of class Ia (aerobic), alpha subunit (EC 1.17.4.1); nrdB1 (OE4345R): Ribonucleotide reductase of class Ia (aerobic), beta subunit (EC 1.17.4.1).
- cbiM-cbiN-cbiQ-cbiO. Site: AATACAAATTCAGTTGTTCT at -69 (score 5.2). Genes: cbiM (OE3319R): Substrate-specific component CbiM of cobalt ECF transporter; cbiN (OE3318R): Additional substrate-specific component CbiN of cobalt ECF transporter; cbiQ (OE3317R): Transmembrane component CbiQ of energizing module of cobalt ECF transporter; cbiO (OE3315R): ATPase component CbiO of energizing module of cobalt ECF transporter.
- cobT-cbiA-btuR-cbiP-VNG1577C-cbiB-cobS-cobY-cobD-cbiZ. Site: AACCCAACTGTGGTTGCATA at -120 (score 4.8). Genes: cobT (OE3242F): Nicotinate-nucleotide--dimethylbenzimidazole phosphoribosyltransferase (EC 2.4.2.21); cbiA (OE3243F): Cobyrinic acid A,C-diamide synthase; btuR (OE3245F): Cob(I)alamin adenosyltransferase (EC 2.5.1.17); cbiP (OE3246F): Cobyric acid synthase; VNG1577C (OE3249F): conserved cobalamine operon protein, HAD family hydrolase; cbiB (OE3253F): Adenosylcobinamide-phosphate synthase; cobS (OE3255F): Cobalamin synthase; cobY (OE3257F): Predicted adenosylcobinamide-phosphate guanylyltransferase CobY (EC 2.7.7.62); cobD (OE3259F): L-threonine 3-O-phosphate decarboxylase (EC 4.1.1.81); cbiZ (OE3261F): Adenosylcobinamide amidohydrolase (EC 3.5.1.90).
- cbiT-cbiL-cbiF-cbiG-cbiH-cbiH-VNG1558H-VNG1559H-cbiK-VNG1562H-cobT. Site: AATACAATCAAAATTGTTTT at -45 (score 5.6). Genes: cbiT (OE3207F): Cobalt-precorrin-6y C15-methyltransferase [decarboxylating] (EC 2.1.1.-); cbiL (OE3209F): Cobalt-precorrin-2 C20-methyltransferase (EC 2.1.1.130); cbiF (OE3212F): Cobalt-precorrin-4 C11-methyltransferase (EC 2.1.1.133); cbiG (OE3213F): Cobalamin biosynthesis protein CbiG; cbiH (OE3214F): Cobalt-precorrin-3b C17-methyltransferase; cbiH (OE3216F): Cobalt-precorrin-3b C17-methyltransferase; VNG1558H (OE3219F): conserved cobalamin operon protein; VNG1559H (OE3218F): conserved cobalamin operon protein; cbiK (OE3221F): Sirohydrochlorin cobaltochelatase (EC 4.99.1.3) / Putative 2Fe-2S ferredoxin CbiW involved in B12 biosynthesis; VNG1562H (OE3224F): conserved cobalamin operon protein; cobT (OE3227F): Nicotinate-nucleotide--dimethylbenzimidazole phosphoribosyltransferase (EC 2.4.2.21).
- chlID. Site: ATTACAACTATGGTTGATTT at -9 (score 5.5). Genes: chlID (OE3229R): ChlI component of cobalt chelatase involved in B12 biosynthesis / ChlD component of cobalt chelatase involved in B12 biosynthesis.

Biological process: Cobalamin biosynthesis
Regulog: CblR - Halobacteriales
